4 reactions in ModelSEED biochemistry, ordered through shared intermediates.

1. rxn22994 | RXN-12552.c | hn + Rhodopsins <=> Metarhodopsins-II
2. rxn23611 | 11-cis-retinal-[retinal-binding protein]:metarhodopsin retinal transferase | 11C-Retinal-RALBPs + Metarhodopsins-II <=> All-trans-retinal-RALBPs + Rhodopsins
3. rxn23610 | metaretinochrome:all-trans-retinal-[retinal-binding protein] retinal transferase | All-trans-retinal-RALBPs + Metaretinochromes <=> 11C-Retinal-RALBPs + Retinochromes
4. rxn23609 | RXN-13349.c | hn + Retinochromes <=> Metaretinochromes

The MetaCyc pathway above is the visual cycle II (molluscs).
Classes: Visual Cycles; Vitamin A Biosynthesis; Vitamin Biosynthesis; Cofactor, Prosthetic Group, Electron Carrier, and Vitamin Biosynthesis